GCLC (Homo sapiens): relations recorded in Recon X
These relations were computed from reaction records, so a cited paper may support only one of the underlying steps.

GCLC catalyses a step that follows the step catalysed by ABCA1 [PMID 14770309, 14770310]; ANPEP [PMID 12675513]; ASNS [PMID 2564390, 2886907, 7826375, 9675072, 10515893, 10733484 and 2 more]; ATG9B [PMID 18042542]; BCAT1 [PMID 6933702, 7826375, 9165094, 9675072, 10515893, 10733484 and 3 more]; CAD [PMID 19472, 4684686, 7826375, 8619816, 9675072, 10515893 and 3 more]; CTH [PMID 7826375, 9675072, 10212249, 10515893, 10727430, 10733484 and 3 more]; CTPS2 [PMID 7826375, 9675072, 10515893, 10733484, 10899599, 12663448 and 3 more]; FTCD [PMID 7826375, 7901203, 9675072, 10515893, 10733484, 10773664 and 3 more]; GFPT1 [PMID 1460020, 7826375, 9675072, 10198162, 10515893, 10733484 and 4 more]; GFPT2 [PMID 1460020, 7826375, 9675072, 10198162, 10515893, 10733484 and 4 more]; GMPS [PMID 7706277, 7826375, 8089153, 9675072, 10515893, 10733484 and 3 more]; GOT1 [PMID 2225456, 2241899, 3346220, 6930651, 7113743, 7460273 and 10 more]; GPT [PMID 1931970, 9675072, 11863375, 16608839]; GPT2 [PMID 9675072, 11863375, 16608839]; HACD1 [PMID 8602861, 8661012, 10395894, 10721716, 15489334]; HACD2 [PMID 8602861, 8661012, 10395894, 10721716, 15489334]; HIBCH [PMID 1968061]; KYAT1 [PMID 8908429, 9675072, 10559215, 10756023, 13357462, 15016471 and 2 more]; LAP3 [PMID 12675513]; NADSYN1 [PMID 7826375, 9675072, 10515893, 10733484, 12547821, 12663448 and 1 more]; NME1 [PMID 1968061, 3511062]; NME1-NME2 [PMID 1968061, 3511062]; NME2 [PMID 1968061, 3511062]; NME3 [PMID 1968061, 3511062].
GCLC catalyses a step that follows the step catalysed by NME4 [PMID 1968061, 3511062]; NME5 [PMID 1968061, 3511062]; NME6 [PMID 1968061, 3511062]; NME7 [PMID 1968061, 3511062]; NOS3 [PMID 18042542]; OPLAH [PMID 7826375, 9516961, 9675072, 9751079, 10515893, 10733484 and 3 more]; PKLR [PMID 1968061, 3511062]; PKM [PMID 1968061, 3511062]; PPAT [PMID 762062, 4348202, 4726295, 7826375, 8106516, 8380692 and 7 more]; SLC1A1 [PMID 7826375, 7914198, 9675072, 10515893, 10733484, 11242046 and 5 more]; SLC1A2 [PMID 7521911, 7826375, 9675072, 10515893, 10733484, 11242046 and 6 more]; SLC1A4 [PMID 9675072, 11824937, 14502423, 14530974]; SLC1A5 [PMID 14530974]; SLC1A6 [PMID 7826375, 9675072, 10515893, 10733484, 11242046, 12663448 and 4 more]; SLC1A7 [PMID 7826375, 9675072, 10515893, 10733484, 11242046, 12663448 and 3 more]; SLC25A12 [PMID 14598172]; SLC25A13 [PMID 14598172]; SLC25A18 [PMID 14598172]; SLC25A20 [PMID 10823827]; SLC25A22 [PMID 14598172]; SLC38A5 [PMID 12845534, 18195088]; SLC3A2 [PMID 200, 7826375, 9675072, 10515893, 10574970, 10733484 and 7 more]; SLC43A2 [PMID 14624363, 15659399]; SLC6A14 [PMID 11133652, 12719981, 18195088]; SLC7A10 [PMID 10734121, 10863037, 14770310].
GCLC catalyses a step that follows the step catalysed by SLC7A5 [PMID 14770309, 14770310]; SLC7A6 [PMID 14770309, 14770310]; SLC7A8 [PMID 200, 10574970, 10734121, 10863037, 14770310, 18195088].
GCLC catalyses a step that precedes the step catalysed by AMT [PMID 6137189]; GSS [PMID 447639, 7646467, 7826375, 8896573, 9675072, 10369661 and 1 more].
GCLC controls consumption of L-cysteine; L-glutamate(1-) [PMID 7826375, 9675072, 10515893, 10733484, 12663448, 16608839].
GCLC controls production of L-gamma-glutamyl-L-cysteinate(1-) [PMID 7826375, 9675072].
GCLC is in a complex with GCLM [PMID 9675072, 9841880, 14681455, 21657237].